Fatty acid beta-oxidation in Escherichia coli O6:H1 (strain CFT073 / ATCC 700928 / UPEC)

Class: Lipid metabolism

Member: 3-ketoacyl-CoA thiolase, gene fadA (c4792), UniProt Q8FBI3, EC 2.3.1.16
  an acyl-CoA + acetyl-CoA = a 3-oxoacyl-CoA + CoA [RHEA:21564]
  Location: Cytoplasm
  Evidence for the pathway: by sequence model
Member: Fatty acid oxidation complex subunit alpha, gene fadB (c4793), UniProt Q8FBI2, EC 4.2.1.17, 5.1.2.3, 5.3.3.8, 1.1.1.35
  a (3S)-3-hydroxyacyl-CoA + NAD(+) = a 3-oxoacyl-CoA + NADH + H(+) [RHEA:22432]
  a (3S)-3-hydroxyacyl-CoA = a (2E)-enoyl-CoA + H2O [RHEA:16105]
  a 4-saturated-(3S)-3-hydroxyacyl-CoA = a (3E)-enoyl-CoA + H2O [RHEA:20724]
  (3S)-3-hydroxybutanoyl-CoA = (3R)-3-hydroxybutanoyl-CoA [RHEA:21760]
  a (3Z)-enoyl-CoA = a 4-saturated (2E)-enoyl-CoA [RHEA:45900]
  a (3E)-enoyl-CoA = a 4-saturated (2E)-enoyl-CoA [RHEA:45228]
  Evidence for the pathway: by sequence model
Member: Long-chain-fatty-acid--CoA ligase, gene fadD (c2209), UniProt P69452, EC 6.2.1.3
  a long-chain fatty acid + ATP + CoA = a long-chain fatty acyl-CoA + AMP + diphosphate [RHEA:15421]
  Cofactors: Mg(2+)
  Location: Membrane; Peripheral membrane protein
  Evidence for the pathway: by similarity
Member: 3-ketoacyl-CoA thiolase, gene fadI (c2887), UniProt Q8FFG3, EC 2.3.1.16
  an acyl-CoA + acetyl-CoA = a 3-oxoacyl-CoA + CoA [RHEA:21564]
  Location: Cytoplasm
  Function: Catalyzes the final step of fatty acid oxidation in which acetyl-CoA is released and the CoA ester of a fatty acid two carbons shorter is formed.
  Evidence for the pathway: by sequence model
Member: Fatty acid oxidation complex subunit alpha, gene fadJ (c2886), UniProt Q8FFG4, EC 4.2.1.17, 5.1.2.3, 1.1.1.35
  a (3S)-3-hydroxyacyl-CoA = a (2E)-enoyl-CoA + H2O [RHEA:16105]
  a 4-saturated-(3S)-3-hydroxyacyl-CoA = a (3E)-enoyl-CoA + H2O [RHEA:20724]
  a (3S)-3-hydroxyacyl-CoA + NAD(+) = a 3-oxoacyl-CoA + NADH + H(+) [RHEA:22432]
  (3S)-3-hydroxybutanoyl-CoA = (3R)-3-hydroxybutanoyl-CoA [RHEA:21760]
  Location: Cytoplasm
  Evidence for the pathway: by sequence model
